2-(1H-indazol-4-yl)-6-(4-methanesulfonylpiperazin-1-ylmethyl)-4-morpholin-4-ylthieno(3,2-d)pyrimidine (part 2 of 6)
Homo sapiens, Comparative Toxicogenomics Database, MeSH C532162

- [PIK3CA gene mutant form results in increased susceptibility to 2-(1H-indazol-4-yl)-6-(4-methanesulfonylpiperazin-1-ylmethyl)-4-morpholin-4-ylthieno(3,2-d)pyrimidine] which results in increased expression of CARF mRNA (PMID 20453058)
- [PIK3CA gene mutant form results in increased susceptibility to 2-(1H-indazol-4-yl)-6-(4-methanesulfonylpiperazin-1-ylmethyl)-4-morpholin-4-ylthieno(3,2-d)pyrimidine] which results in decreased expression of CARS1 mRNA (PMID 20453058)
- 2-(1H-indazol-4-yl)-6-(4-methanesulfonylpiperazin-1-ylmethyl)-4-morpholin-4-ylthieno(3,2-d)pyrimidine promotes the reaction [Betulinic Acid analog results in increased cleavage of CASP3 protein] (PMID 23000516)
- 2-(1H-indazol-4-yl)-6-(4-methanesulfonylpiperazin-1-ylmethyl)-4-morpholin-4-ylthieno(3,2-d)pyrimidine promotes the reaction [Doxorubicin results in increased activity of CASP3 protein] (PMID 23300809)
- CA 074 methyl ester inhibits the reaction [2-(1H-indazol-4-yl)-6-(4-methanesulfonylpiperazin-1-ylmethyl)-4-morpholin-4-ylthieno(3,2-d)pyrimidine promotes the reaction [Betulinic Acid analog results in increased cleavage of CASP3 protein]] (PMID 23000516)
- Dexamethasone promotes the reaction [2-(1H-indazol-4-yl)-6-(4-methanesulfonylpiperazin-1-ylmethyl)-4-morpholin-4-ylthieno(3,2-d)pyrimidine results in increased cleavage of CASP3 protein] (PMID 23318440)
- Doxorubicin promotes the reaction [2-(1H-indazol-4-yl)-6-(4-methanesulfonylpiperazin-1-ylmethyl)-4-morpholin-4-ylthieno(3,2-d)pyrimidine results in increased activity of CASP3 protein] (PMID 23300809)
- [Sorafenib co-treated with 2-(1H-indazol-4-yl)-6-(4-methanesulfonylpiperazin-1-ylmethyl)-4-morpholin-4-ylthieno(3,2-d)pyrimidine] results in increased cleavage of CASP3 protein (PMID 23036488)
- [Estradiol co-treated with Fulvestrant co-treated with 2-(1H-indazol-4-yl)-6-(4-methanesulfonylpiperazin-1-ylmethyl)-4-morpholin-4-ylthieno(3,2-d)pyrimidine] results in increased cleavage of CASP9 protein (PMID 33484789)
- [N-(2,3-dichloro-4-hydroxyphenyl)-1-methylcyclohexanecarboxamide co-treated with Fulvestrant co-treated with 2-(1H-indazol-4-yl)-6-(4-methanesulfonylpiperazin-1-ylmethyl)-4-morpholin-4-ylthieno(3,2-d)pyrimidine] results in increased cleavage of CASP9 protein (PMID 33484789)
- [PIK3CA gene mutant form results in increased susceptibility to 2-(1H-indazol-4-yl)-6-(4-methanesulfonylpiperazin-1-ylmethyl)-4-morpholin-4-ylthieno(3,2-d)pyrimidine] which results in decreased expression of CBX2 mRNA (PMID 20453058)
- [PIK3CA gene mutant form results in increased susceptibility to 2-(1H-indazol-4-yl)-6-(4-methanesulfonylpiperazin-1-ylmethyl)-4-morpholin-4-ylthieno(3,2-d)pyrimidine] which results in decreased expression of CCDC137 mRNA (PMID 20453058)
- [PIK3CA gene mutant form results in increased susceptibility to 2-(1H-indazol-4-yl)-6-(4-methanesulfonylpiperazin-1-ylmethyl)-4-morpholin-4-ylthieno(3,2-d)pyrimidine] which results in increased expression of CCDC28A mRNA (PMID 20453058)
- [PIK3CA gene mutant form results in increased susceptibility to 2-(1H-indazol-4-yl)-6-(4-methanesulfonylpiperazin-1-ylmethyl)-4-morpholin-4-ylthieno(3,2-d)pyrimidine] which results in increased expression of CCDC85A mRNA (PMID 20453058)
- [PIK3CA gene mutant form results in increased susceptibility to 2-(1H-indazol-4-yl)-6-(4-methanesulfonylpiperazin-1-ylmethyl)-4-morpholin-4-ylthieno(3,2-d)pyrimidine] which results in decreased expression of CCDC85B mRNA (PMID 20453058)
- [PIK3CA gene mutant form results in increased susceptibility to 2-(1H-indazol-4-yl)-6-(4-methanesulfonylpiperazin-1-ylmethyl)-4-morpholin-4-ylthieno(3,2-d)pyrimidine] which results in decreased expression of CCDC86 mRNA (PMID 20453058)
- [2-(1H-indazol-4-yl)-6-(4-methanesulfonylpiperazin-1-ylmethyl)-4-morpholin-4-ylthieno(3,2-d)pyrimidine co-treated with Doxorubicin] results in decreased expression of CCNB1 protein (PMID 20826841)
- [2-(1H-indazol-4-yl)-6-(4-methanesulfonylpiperazin-1-ylmethyl)-4-morpholin-4-ylthieno(3,2-d)pyrimidine co-treated with Sirolimus] results in decreased expression of CCND1 (PMID 23006739)
- [2-(1H-indazol-4-yl)-6-(4-methanesulfonylpiperazin-1-ylmethyl)-4-morpholin-4-ylthieno(3,2-d)pyrimidine co-treated with U 0126] results in decreased expression of CCND1 protein (PMID 22101421)
- 2-(1H-indazol-4-yl)-6-(4-methanesulfonylpiperazin-1-ylmethyl)-4-morpholin-4-ylthieno(3,2-d)pyrimidine inhibits the reaction [Estradiol results in increased expression of CCND1 protein] (PMID 33484789)
- 2-(1H-indazol-4-yl)-6-(4-methanesulfonylpiperazin-1-ylmethyl)-4-morpholin-4-ylthieno(3,2-d)pyrimidine promotes the reaction [cobimetinib results in decreased expression of CCND1 protein] (PMID 22084396)
- 2-(1H-indazol-4-yl)-6-(4-methanesulfonylpiperazin-1-ylmethyl)-4-morpholin-4-ylthieno(3,2-d)pyrimidine promotes the reaction [Doxorubicin results in decreased expression of CCND1 protein] (PMID 20826841)
- Doxorubicin promotes the reaction [2-(1H-indazol-4-yl)-6-(4-methanesulfonylpiperazin-1-ylmethyl)-4-morpholin-4-ylthieno(3,2-d)pyrimidine results in decreased expression of CCND1 protein] (PMID 20826841)
- [Fulvestrant co-treated with 2-(1H-indazol-4-yl)-6-(4-methanesulfonylpiperazin-1-ylmethyl)-4-morpholin-4-ylthieno(3,2-d)pyrimidine] inhibits the reaction [Estradiol results in increased expression of CCND1 protein] (PMID 33484789)
- [PIK3CA gene mutant form results in increased susceptibility to 2-(1H-indazol-4-yl)-6-(4-methanesulfonylpiperazin-1-ylmethyl)-4-morpholin-4-ylthieno(3,2-d)pyrimidine] which results in decreased expression of CCND1 mRNA (PMID 20453058)
- [PIK3CA gene mutant form results in increased susceptibility to 2-(1H-indazol-4-yl)-6-(4-methanesulfonylpiperazin-1-ylmethyl)-4-morpholin-4-ylthieno(3,2-d)pyrimidine] which results in decreased expression of CCND1 protein (PMID 20453058)
- [PIK3CA gene mutant form results in increased susceptibility to 2-(1H-indazol-4-yl)-6-(4-methanesulfonylpiperazin-1-ylmethyl)-4-morpholin-4-ylthieno(3,2-d)pyrimidine] which results in decreased expression of CCND3 mRNA (PMID 20453058)
- [2-(1H-indazol-4-yl)-6-(4-methanesulfonylpiperazin-1-ylmethyl)-4-morpholin-4-ylthieno(3,2-d)pyrimidine co-treated with Fulvestrant] inhibits the reaction [N-(2,3-dichloro-4-hydroxyphenyl)-1-methylcyclohexanecarboxamide results in increased expression of CCNE1 protein] (PMID 33484789)
- [2-(1H-indazol-4-yl)-6-(4-methanesulfonylpiperazin-1-ylmethyl)-4-morpholin-4-ylthieno(3,2-d)pyrimidine co-treated with U 0126] results in decreased expression of CCNE1 protein (PMID 22101421)
- 2-(1H-indazol-4-yl)-6-(4-methanesulfonylpiperazin-1-ylmethyl)-4-morpholin-4-ylthieno(3,2-d)pyrimidine promotes the reaction [Fulvestrant inhibits the reaction [Estradiol results in increased expression of CCNE1 protein]] (PMID 33484789)
- [PIK3CA gene mutant form results in increased susceptibility to 2-(1H-indazol-4-yl)-6-(4-methanesulfonylpiperazin-1-ylmethyl)-4-morpholin-4-ylthieno(3,2-d)pyrimidine] which results in decreased expression of CCNE2 mRNA (PMID 20453058)
- [PIK3CA gene mutant form results in increased susceptibility to 2-(1H-indazol-4-yl)-6-(4-methanesulfonylpiperazin-1-ylmethyl)-4-morpholin-4-ylthieno(3,2-d)pyrimidine] which results in decreased expression of CCNE2 protein (PMID 20453058)
- [PIK3CA gene mutant form results in increased susceptibility to 2-(1H-indazol-4-yl)-6-(4-methanesulfonylpiperazin-1-ylmethyl)-4-morpholin-4-ylthieno(3,2-d)pyrimidine] which results in increased expression of CCNG2 mRNA (PMID 20453058)
- [PIK3CA gene mutant form results in increased susceptibility to 2-(1H-indazol-4-yl)-6-(4-methanesulfonylpiperazin-1-ylmethyl)-4-morpholin-4-ylthieno(3,2-d)pyrimidine] which results in decreased expression of CCNQ mRNA (PMID 20453058)
- [PIK3CA gene mutant form results in increased susceptibility to 2-(1H-indazol-4-yl)-6-(4-methanesulfonylpiperazin-1-ylmethyl)-4-morpholin-4-ylthieno(3,2-d)pyrimidine] which results in decreased expression of CCNYL1 mRNA (PMID 20453058)
- [PIK3CA gene mutant form results in increased susceptibility to 2-(1H-indazol-4-yl)-6-(4-methanesulfonylpiperazin-1-ylmethyl)-4-morpholin-4-ylthieno(3,2-d)pyrimidine] which results in decreased expression of CCT6A mRNA (PMID 20453058)
- [PIK3CA gene mutant form results in increased susceptibility to 2-(1H-indazol-4-yl)-6-(4-methanesulfonylpiperazin-1-ylmethyl)-4-morpholin-4-ylthieno(3,2-d)pyrimidine] which results in increased expression of CD55 mRNA (PMID 20453058)
- [PIK3CA gene mutant form results in increased susceptibility to 2-(1H-indazol-4-yl)-6-(4-methanesulfonylpiperazin-1-ylmethyl)-4-morpholin-4-ylthieno(3,2-d)pyrimidine] which results in increased expression of CDC20B mRNA (PMID 20453058)
- [PIK3CA gene mutant form results in increased susceptibility to 2-(1H-indazol-4-yl)-6-(4-methanesulfonylpiperazin-1-ylmethyl)-4-morpholin-4-ylthieno(3,2-d)pyrimidine] which results in decreased expression of CDC25A mRNA (PMID 20453058)
- [PIK3CA gene mutant form results in increased susceptibility to 2-(1H-indazol-4-yl)-6-(4-methanesulfonylpiperazin-1-ylmethyl)-4-morpholin-4-ylthieno(3,2-d)pyrimidine] which results in decreased expression of CDC42EP1 mRNA (PMID 20453058)
- [PIK3CA gene mutant form results in increased susceptibility to 2-(1H-indazol-4-yl)-6-(4-methanesulfonylpiperazin-1-ylmethyl)-4-morpholin-4-ylthieno(3,2-d)pyrimidine] which results in decreased expression of CDC6 mRNA (PMID 20453058)
- [PIK3CA gene mutant form results in increased susceptibility to 2-(1H-indazol-4-yl)-6-(4-methanesulfonylpiperazin-1-ylmethyl)-4-morpholin-4-ylthieno(3,2-d)pyrimidine] which results in decreased expression of CDC7 mRNA (PMID 20453058)
- [2-(1H-indazol-4-yl)-6-(4-methanesulfonylpiperazin-1-ylmethyl)-4-morpholin-4-ylthieno(3,2-d)pyrimidine co-treated with Doxorubicin] results in decreased phosphorylation of CDK1 protein (PMID 20826841)
- [PIK3CA gene mutant form results in increased susceptibility to 2-(1H-indazol-4-yl)-6-(4-methanesulfonylpiperazin-1-ylmethyl)-4-morpholin-4-ylthieno(3,2-d)pyrimidine] which results in decreased expression of CDK5R1 mRNA (PMID 20453058)
- 2-(1H-indazol-4-yl)-6-(4-methanesulfonylpiperazin-1-ylmethyl)-4-morpholin-4-ylthieno(3,2-d)pyrimidine promotes the reaction [Sorafenib results in increased expression of CDKN1B protein] (PMID 23036488)
- 2-(1H-indazol-4-yl)-6-(4-methanesulfonylpiperazin-1-ylmethyl)-4-morpholin-4-ylthieno(3,2-d)pyrimidine promotes the reaction [U 0126 results in increased expression of CDKN1B protein] (PMID 22101421)
- [Fulvestrant co-treated with 2-(1H-indazol-4-yl)-6-(4-methanesulfonylpiperazin-1-ylmethyl)-4-morpholin-4-ylthieno(3,2-d)pyrimidine] results in increased expression of CDKN1B protein (PMID 33484789)
- [OGT mutant form results in increased susceptibility to 2-(1H-indazol-4-yl)-6-(4-methanesulfonylpiperazin-1-ylmethyl)-4-morpholin-4-ylthieno(3,2-d)pyrimidine] which affects the expression of CDKN1B protein (PMID 23029544)
- [PIK3CA gene mutant form results in increased susceptibility to 2-(1H-indazol-4-yl)-6-(4-methanesulfonylpiperazin-1-ylmethyl)-4-morpholin-4-ylthieno(3,2-d)pyrimidine] which results in increased expression of CDKN1B mRNA (PMID 20453058)
- [PIK3CA gene mutant form results in increased susceptibility to 2-(1H-indazol-4-yl)-6-(4-methanesulfonylpiperazin-1-ylmethyl)-4-morpholin-4-ylthieno(3,2-d)pyrimidine] which results in increased expression of CDKN1B protein (PMID 20453058)
- Sorafenib promotes the reaction [2-(1H-indazol-4-yl)-6-(4-methanesulfonylpiperazin-1-ylmethyl)-4-morpholin-4-ylthieno(3,2-d)pyrimidine results in increased expression of CDKN1B protein] (PMID 23036488)
- [U 0126 co-treated with 2-(1H-indazol-4-yl)-6-(4-methanesulfonylpiperazin-1-ylmethyl)-4-morpholin-4-ylthieno(3,2-d)pyrimidine] results in increased expression of CDKN1B protein (PMID 22101421)
- U 0126 promotes the reaction [2-(1H-indazol-4-yl)-6-(4-methanesulfonylpiperazin-1-ylmethyl)-4-morpholin-4-ylthieno(3,2-d)pyrimidine results in increased expression of CDKN1B protein] (PMID 22101421)
- [PIK3CA gene mutant form results in increased susceptibility to 2-(1H-indazol-4-yl)-6-(4-methanesulfonylpiperazin-1-ylmethyl)-4-morpholin-4-ylthieno(3,2-d)pyrimidine] which results in decreased expression of CENPX mRNA (PMID 20453058)
- [PIK3CA gene mutant form results in increased susceptibility to 2-(1H-indazol-4-yl)-6-(4-methanesulfonylpiperazin-1-ylmethyl)-4-morpholin-4-ylthieno(3,2-d)pyrimidine] which results in increased expression of CEP135 mRNA (PMID 20453058)
- [PIK3CA gene mutant form results in increased susceptibility to 2-(1H-indazol-4-yl)-6-(4-methanesulfonylpiperazin-1-ylmethyl)-4-morpholin-4-ylthieno(3,2-d)pyrimidine] which results in increased expression of CEP57 mRNA (PMID 20453058)
- [PIK3CA gene mutant form results in increased susceptibility to 2-(1H-indazol-4-yl)-6-(4-methanesulfonylpiperazin-1-ylmethyl)-4-morpholin-4-ylthieno(3,2-d)pyrimidine] which results in decreased expression of CHAC2 mRNA (PMID 20453058)
- [PIK3CA gene mutant form results in increased susceptibility to 2-(1H-indazol-4-yl)-6-(4-methanesulfonylpiperazin-1-ylmethyl)-4-morpholin-4-ylthieno(3,2-d)pyrimidine] which results in decreased expression of CHCHD10 mRNA (PMID 20453058)
- [PIK3CA gene mutant form results in increased susceptibility to 2-(1H-indazol-4-yl)-6-(4-methanesulfonylpiperazin-1-ylmethyl)-4-morpholin-4-ylthieno(3,2-d)pyrimidine] which results in increased expression of CHD6 mRNA (PMID 20453058)
- [OGT mutant form results in increased susceptibility to 2-(1H-indazol-4-yl)-6-(4-methanesulfonylpiperazin-1-ylmethyl)-4-morpholin-4-ylthieno(3,2-d)pyrimidine] which results in increased phosphorylation of CHEK2 protein (PMID 23029544)
- [PIK3CA gene mutant form results in increased susceptibility to 2-(1H-indazol-4-yl)-6-(4-methanesulfonylpiperazin-1-ylmethyl)-4-morpholin-4-ylthieno(3,2-d)pyrimidine] which results in increased expression of CHMP4C mRNA (PMID 20453058)
- [PIK3CA gene mutant form results in increased susceptibility to 2-(1H-indazol-4-yl)-6-(4-methanesulfonylpiperazin-1-ylmethyl)-4-morpholin-4-ylthieno(3,2-d)pyrimidine] which results in decreased expression of CHORDC1 mRNA (PMID 20453058)
- [PIK3CA gene mutant form results in increased susceptibility to 2-(1H-indazol-4-yl)-6-(4-methanesulfonylpiperazin-1-ylmethyl)-4-morpholin-4-ylthieno(3,2-d)pyrimidine] which results in increased expression of CITED2 mRNA (PMID 20453058)
- [PIK3CA gene mutant form results in increased susceptibility to 2-(1H-indazol-4-yl)-6-(4-methanesulfonylpiperazin-1-ylmethyl)-4-morpholin-4-ylthieno(3,2-d)pyrimidine] which results in increased expression of CKAP2 mRNA (PMID 20453058)
- [PIK3CA gene mutant form results in increased susceptibility to 2-(1H-indazol-4-yl)-6-(4-methanesulfonylpiperazin-1-ylmethyl)-4-morpholin-4-ylthieno(3,2-d)pyrimidine] which results in decreased expression of COX17 mRNA (PMID 20453058)
- [PIK3CA gene mutant form results in increased susceptibility to 2-(1H-indazol-4-yl)-6-(4-methanesulfonylpiperazin-1-ylmethyl)-4-morpholin-4-ylthieno(3,2-d)pyrimidine] which results in increased expression of CPEB4 mRNA (PMID 20453058)
- [PIK3CA gene mutant form results in increased susceptibility to 2-(1H-indazol-4-yl)-6-(4-methanesulfonylpiperazin-1-ylmethyl)-4-morpholin-4-ylthieno(3,2-d)pyrimidine] which results in increased expression of CRBN mRNA (PMID 20453058)
- [PIK3CA gene mutant form results in increased susceptibility to 2-(1H-indazol-4-yl)-6-(4-methanesulfonylpiperazin-1-ylmethyl)-4-morpholin-4-ylthieno(3,2-d)pyrimidine] which results in increased expression of CREBRF mRNA (PMID 20453058)
- [PIK3CA gene mutant form results in increased susceptibility to 2-(1H-indazol-4-yl)-6-(4-methanesulfonylpiperazin-1-ylmethyl)-4-morpholin-4-ylthieno(3,2-d)pyrimidine] which results in decreased expression of CREM mRNA (PMID 20453058)
- [PIK3CA gene mutant form results in increased susceptibility to 2-(1H-indazol-4-yl)-6-(4-methanesulfonylpiperazin-1-ylmethyl)-4-morpholin-4-ylthieno(3,2-d)pyrimidine] which results in decreased expression of CTPS1 mRNA (PMID 20453058)
- TFEB mutant form inhibits the reaction [2-(1H-indazol-4-yl)-6-(4-methanesulfonylpiperazin-1-ylmethyl)-4-morpholin-4-ylthieno(3,2-d)pyrimidine results in increased expression of CTSB protein] (PMID 23000516)
- [PIK3CA gene mutant form results in increased susceptibility to 2-(1H-indazol-4-yl)-6-(4-methanesulfonylpiperazin-1-ylmethyl)-4-morpholin-4-ylthieno(3,2-d)pyrimidine] which results in decreased expression of CTSC mRNA (PMID 20453058)
- [PIK3CA gene mutant form results in increased susceptibility to 2-(1H-indazol-4-yl)-6-(4-methanesulfonylpiperazin-1-ylmethyl)-4-morpholin-4-ylthieno(3,2-d)pyrimidine] which results in decreased expression of CTXN1 mRNA (PMID 20453058)
- [PIK3CA gene mutant form results in increased susceptibility to 2-(1H-indazol-4-yl)-6-(4-methanesulfonylpiperazin-1-ylmethyl)-4-morpholin-4-ylthieno(3,2-d)pyrimidine] which results in increased expression of CUL4B mRNA (PMID 20453058)
- [PIK3CA gene mutant form results in increased susceptibility to 2-(1H-indazol-4-yl)-6-(4-methanesulfonylpiperazin-1-ylmethyl)-4-morpholin-4-ylthieno(3,2-d)pyrimidine] which results in increased expression of CYBRD1 mRNA (PMID 20453058)
- [PIK3CA gene mutant form results in increased susceptibility to 2-(1H-indazol-4-yl)-6-(4-methanesulfonylpiperazin-1-ylmethyl)-4-morpholin-4-ylthieno(3,2-d)pyrimidine] which results in increased expression of DCTN4 mRNA (PMID 20453058)
- [PIK3CA gene mutant form results in increased susceptibility to 2-(1H-indazol-4-yl)-6-(4-methanesulfonylpiperazin-1-ylmethyl)-4-morpholin-4-ylthieno(3,2-d)pyrimidine] which results in decreased expression of DCTPP1 mRNA (PMID 20453058)
- [PIK3CA gene mutant form results in increased susceptibility to 2-(1H-indazol-4-yl)-6-(4-methanesulfonylpiperazin-1-ylmethyl)-4-morpholin-4-ylthieno(3,2-d)pyrimidine] which results in increased expression of DDIT3 mRNA (PMID 20453058)
- DDN mutant form results in increased susceptibility to 2-(1H-indazol-4-yl)-6-(4-methanesulfonylpiperazin-1-ylmethyl)-4-morpholin-4-ylthieno(3,2-d)pyrimidine (PMID 23029544)
- [PIK3CA gene mutant form results in increased susceptibility to 2-(1H-indazol-4-yl)-6-(4-methanesulfonylpiperazin-1-ylmethyl)-4-morpholin-4-ylthieno(3,2-d)pyrimidine] which results in increased expression of DEPTOR mRNA (PMID 20453058)
- [PIK3CA gene mutant form results in increased susceptibility to 2-(1H-indazol-4-yl)-6-(4-methanesulfonylpiperazin-1-ylmethyl)-4-morpholin-4-ylthieno(3,2-d)pyrimidine] which results in decreased expression of DEXI mRNA (PMID 20453058)
- 2-(1H-indazol-4-yl)-6-(4-methanesulfonylpiperazin-1-ylmethyl)-4-morpholin-4-ylthieno(3,2-d)pyrimidine inhibits the reaction [Glucose affects the localization of DGKD protein alternative form] (PMID 22974639)
- [PIK3CA gene mutant form results in increased susceptibility to 2-(1H-indazol-4-yl)-6-(4-methanesulfonylpiperazin-1-ylmethyl)-4-morpholin-4-ylthieno(3,2-d)pyrimidine] which results in decreased expression of DKC1 mRNA (PMID 20453058)
- [PIK3CA gene mutant form results in increased susceptibility to 2-(1H-indazol-4-yl)-6-(4-methanesulfonylpiperazin-1-ylmethyl)-4-morpholin-4-ylthieno(3,2-d)pyrimidine] which results in increased expression of DLG2 mRNA (PMID 20453058)
- [PIK3CA gene mutant form results in increased susceptibility to 2-(1H-indazol-4-yl)-6-(4-methanesulfonylpiperazin-1-ylmethyl)-4-morpholin-4-ylthieno(3,2-d)pyrimidine] which results in decreased expression of DNAJA1 mRNA (PMID 20453058)
- [PIK3CA gene mutant form results in increased susceptibility to 2-(1H-indazol-4-yl)-6-(4-methanesulfonylpiperazin-1-ylmethyl)-4-morpholin-4-ylthieno(3,2-d)pyrimidine] which results in decreased expression of DNAJA4 mRNA (PMID 20453058)
- [PIK3CA gene mutant form results in increased susceptibility to 2-(1H-indazol-4-yl)-6-(4-methanesulfonylpiperazin-1-ylmethyl)-4-morpholin-4-ylthieno(3,2-d)pyrimidine] which results in increased expression of DNAJC12 mRNA (PMID 20453058)
- [PIK3CA gene mutant form results in increased susceptibility to 2-(1H-indazol-4-yl)-6-(4-methanesulfonylpiperazin-1-ylmethyl)-4-morpholin-4-ylthieno(3,2-d)pyrimidine] which results in decreased expression of DNLZ mRNA (PMID 20453058)
- [PIK3CA gene mutant form results in increased susceptibility to 2-(1H-indazol-4-yl)-6-(4-methanesulfonylpiperazin-1-ylmethyl)-4-morpholin-4-ylthieno(3,2-d)pyrimidine] which results in decreased expression of DOK7 mRNA (PMID 20453058)
- [PIK3CA gene mutant form results in increased susceptibility to 2-(1H-indazol-4-yl)-6-(4-methanesulfonylpiperazin-1-ylmethyl)-4-morpholin-4-ylthieno(3,2-d)pyrimidine] which results in increased expression of DSCAM-AS1 mRNA (PMID 20453058)
- [PIK3CA gene mutant form results in increased susceptibility to 2-(1H-indazol-4-yl)-6-(4-methanesulfonylpiperazin-1-ylmethyl)-4-morpholin-4-ylthieno(3,2-d)pyrimidine] which results in decreased expression of DTL mRNA (PMID 20453058)
- [PIK3CA gene mutant form results in increased susceptibility to 2-(1H-indazol-4-yl)-6-(4-methanesulfonylpiperazin-1-ylmethyl)-4-morpholin-4-ylthieno(3,2-d)pyrimidine] which results in decreased expression of E2F3 mRNA (PMID 20453058)
- [PIK3CA gene mutant form results in increased susceptibility to 2-(1H-indazol-4-yl)-6-(4-methanesulfonylpiperazin-1-ylmethyl)-4-morpholin-4-ylthieno(3,2-d)pyrimidine] which results in decreased expression of EEF1E1 mRNA (PMID 20453058)
- [PIK3CA gene mutant form results in increased susceptibility to 2-(1H-indazol-4-yl)-6-(4-methanesulfonylpiperazin-1-ylmethyl)-4-morpholin-4-ylthieno(3,2-d)pyrimidine] which results in increased expression of EEIG2 mRNA (PMID 20453058)
- [PIK3CA gene mutant form results in increased susceptibility to 2-(1H-indazol-4-yl)-6-(4-methanesulfonylpiperazin-1-ylmethyl)-4-morpholin-4-ylthieno(3,2-d)pyrimidine] which results in increased expression of EFCAB3 mRNA (PMID 20453058)
- EGFR gene mutant form results in increased susceptibility to 2-(1H-indazol-4-yl)-6-(4-methanesulfonylpiperazin-1-ylmethyl)-4-morpholin-4-ylthieno(3,2-d)pyrimidine (PMID 23136191)
- [PIK3CA gene mutant form results in increased susceptibility to 2-(1H-indazol-4-yl)-6-(4-methanesulfonylpiperazin-1-ylmethyl)-4-morpholin-4-ylthieno(3,2-d)pyrimidine] which results in increased expression of EHF mRNA (PMID 20453058)
- [2-(1H-indazol-4-yl)-6-(4-methanesulfonylpiperazin-1-ylmethyl)-4-morpholin-4-ylthieno(3,2-d)pyrimidine co-treated with U 0126] results in decreased phosphorylation of EIF4B protein (PMID 22101421)
- [2-(1H-indazol-4-yl)-6-(4-methanesulfonylpiperazin-1-ylmethyl)-4-morpholin-4-ylthieno(3,2-d)pyrimidine co-treated with Sorafenib] results in decreased phosphorylation of EIF4EBP1 protein (PMID 23036488)
- 2-(1H-indazol-4-yl)-6-(4-methanesulfonylpiperazin-1-ylmethyl)-4-morpholin-4-ylthieno(3,2-d)pyrimidine promotes the reaction [ETP-45299 results in decreased phosphorylation of EIF4EBP1 protein] (PMID 21051136)
- [ERBB2 gene mutant form results in increased susceptibility to 2-(1H-indazol-4-yl)-6-(4-methanesulfonylpiperazin-1-ylmethyl)-4-morpholin-4-ylthieno(3,2-d)pyrimidine] which results in decreased phosphorylation of EIF4EBP1 protein (PMID 20453058)
- [Ku 0063794 co-treated with 2-(1H-indazol-4-yl)-6-(4-methanesulfonylpiperazin-1-ylmethyl)-4-morpholin-4-ylthieno(3,2-d)pyrimidine] results in decreased phosphorylation of EIF4EBP1 protein (PMID 22415236)
- [PIK3CA gene mutant form results in increased susceptibility to 2-(1H-indazol-4-yl)-6-(4-methanesulfonylpiperazin-1-ylmethyl)-4-morpholin-4-ylthieno(3,2-d)pyrimidine] which results in decreased phosphorylation of EIF4EBP1 protein (PMID 20453058)
- [PTEN gene mutant form results in increased susceptibility to 2-(1H-indazol-4-yl)-6-(4-methanesulfonylpiperazin-1-ylmethyl)-4-morpholin-4-ylthieno(3,2-d)pyrimidine] which results in decreased phosphorylation of EIF4EBP1 protein (PMID 20453058)
- [PIK3CA gene mutant form results in increased susceptibility to 2-(1H-indazol-4-yl)-6-(4-methanesulfonylpiperazin-1-ylmethyl)-4-morpholin-4-ylthieno(3,2-d)pyrimidine] which results in decreased expression of ELAVL1 mRNA (PMID 20453058)
- [PIK3CA gene mutant form results in increased susceptibility to 2-(1H-indazol-4-yl)-6-(4-methanesulfonylpiperazin-1-ylmethyl)-4-morpholin-4-ylthieno(3,2-d)pyrimidine] which results in increased expression of ELF5 mRNA (PMID 20453058)
- [PIK3CA gene mutant form results in increased susceptibility to 2-(1H-indazol-4-yl)-6-(4-methanesulfonylpiperazin-1-ylmethyl)-4-morpholin-4-ylthieno(3,2-d)pyrimidine] which results in decreased expression of EMC8 mRNA (PMID 20453058)
- [PIK3CA gene mutant form results in increased susceptibility to 2-(1H-indazol-4-yl)-6-(4-methanesulfonylpiperazin-1-ylmethyl)-4-morpholin-4-ylthieno(3,2-d)pyrimidine] which results in decreased expression of EMG1 mRNA (PMID 20453058)
- [PIK3CA gene mutant form results in increased susceptibility to 2-(1H-indazol-4-yl)-6-(4-methanesulfonylpiperazin-1-ylmethyl)-4-morpholin-4-ylthieno(3,2-d)pyrimidine] which results in decreased expression of ENDOG mRNA (PMID 20453058)
- [PIK3CA gene mutant form results in increased susceptibility to 2-(1H-indazol-4-yl)-6-(4-methanesulfonylpiperazin-1-ylmethyl)-4-morpholin-4-ylthieno(3,2-d)pyrimidine] which results in increased expression of ENPP5 mRNA (PMID 20453058)
- 2-(1H-indazol-4-yl)-6-(4-methanesulfonylpiperazin-1-ylmethyl)-4-morpholin-4-ylthieno(3,2-d)pyrimidine inhibits the reaction [Oxygen deficiency results in increased expression of EPAS1 protein] (PMID 21994956)
- [PIK3CA gene mutant form results in increased susceptibility to 2-(1H-indazol-4-yl)-6-(4-methanesulfonylpiperazin-1-ylmethyl)-4-morpholin-4-ylthieno(3,2-d)pyrimidine] which results in increased expression of EPB41L4A-AS1 mRNA (PMID 20453058)
- ERBB2 gene mutant form promotes the reaction [PIK3CA gene mutant form results in increased susceptibility to 2-(1H-indazol-4-yl)-6-(4-methanesulfonylpiperazin-1-ylmethyl)-4-morpholin-4-ylthieno(3,2-d)pyrimidine] (PMID 20453058)
